Possible Homo sapiens genes, matched automatically to the figure's text: FN1, GHR, CRB2, RAF1, PDK1, RHO, MTOR, BAD

Caption: Important pathways in HCC Shown is the mTOR/AKP/PIP3 pathway that contributes to transformation of nodules into metastatic counterparts . The target genes are indicated in green and key pathway phenotypes are shown at the bottom. Deactivation of the MAPK pathway through inhibition/repression of the up-regulating miRNAs or activation of suppressing miRNAs might be useful as an alternative therapeutic intervention strategy. Genes are indicated in pink ovals; FGF signaling pathway, actin cytoskeleton pathway and mTOR pathway are represented with lines in black, red and green, respectively.
Paper: An Integrative Meta-analysis of MicroRNAs in Hepatocellular Carcinoma. Mahmoud ElHefnawi, et al. Genomics Proteomics Bioinformatics. 2013 Dec;11(6):354-367. PMC4357785, F6
Pathway figure: Important pathways in HCC Shown is the mTOR/AKP/PIP3 pathway that contributes to transformation of nodules into metastatic counterparts
